Reaction: H(+) (MNXM1) + Co-precorrin-5B (MNXM736807) + acetaldehyde (MNXM75) = Co-precorrin-5A (MNXM2508) + H2O (WATER)
Mass and charge balanced.
Compounds:
- H(+) (MNXM1; mnx:PROTON), H, charge 1, SMILES [H+]
- Co-precorrin-5B (MNXM736807; chebi:60063), C43H42CoN4O16, charge -8, SMILES C[C@]1(CC(=O)[O-])C(CCC(=O)[O-])=C2C[C@@]3(C)C(CC(=O)[O-])=C(CCC(=O)[O-])C4=CC5=[N+]6C(=C7N8C(=CC1=[N+]2[Co-2]86N43)[C@@H](CCC(=O)[O-])[C@]7(C)CC(=O)[O-])[C@H](CC(=O)[O-])[C@@]5(C)CCC(=O)[O-]
- acetaldehyde (MNXM75; chebi:15343), C2H4O, charge 0, SMILES CC=O
- Co-precorrin-5A (MNXM2508; chebi:60062), C45H45CoN4O16, charge -7, SMILES CC1OC(=O)C[C@@]2(C)[C@H](CCC(=O)[O-])C3=CC4=[N+]5C(=C(CCC(=O)[O-])[C@]4(C)CC(=O)[O-])C[C@@]4(C)C(CC(=O)[O-])=C(CCC(=O)[O-])C6=CC7=[N+]8C(=C(CC(=O)[O-])[C@@]7(C)CCC(=O)[O-])C12N3[Co-2]58N64
- H2O (WATER; mnx:WATER), H2O, charge 0, SMILES [H]O[H]

The same reaction in each source database:
- KEGG: Cobalt-precorrin 5A + H2O <=> Cobalt-precorrin 5B + Acetaldehyde
- Rhea: Co-precorrin-5A + H2O = Co-precorrin-5B + acetaldehyde + H(+)
- ModelSEED: H2O + Cobalt-precorrin 5A = Acetaldehyde + Cobalt-precorrin 5B

Names: cobalt-precorrin 5A acylhydrolase; cobalt-precorrin 5A hydrolase
EC numbers: 3.7.1.12 (cobalt-precorrin 5A hydrolase)
Source identifiers: KEGG R07772, Rhea 26281, ModelSEED rxn39858
MetaNetX MNXR153239
